# Heterotrimeric G protein complex (GNAI1, GNB4, GNG13)

Organism: Homo sapiens
Source: CORUM
Cell line: Sf9 cells
Purification: coimmunoprecipitation
Reference: PMID 25733868

Subunits (3):
- GNAI1 (G protein subunit alpha i1): Guanine nucleotide-binding protein G(i) subunit alpha-1
- GNB4 (G protein subunit beta 4): Guanine nucleotide-binding protein subunit beta-4
- GNG13 (G protein subunit gamma 13): Guanine nucleotide-binding protein G(I)/G(S)/G(O) subunit gamma-13

Synonyms: GNAI1-GNB4-GNG13 complex; G protein alpha-beta-gamma trimer; G-protein alphai1-beta4-gamma13 complex
Functions: heterotrimeric G-protein complex; signal transduction; regulation of G protein-coupled receptor signaling pathway
